TRPC3 (transient receptor potential cation channel, subfamily C, member 3)
Signalling relations curated in SPIKE. Organism: Homo sapiens.

- Interacts with: MX1 (Y2H) [PMID 15757897, 17145710]; PLCG1 (Y2H) [PMID 15744307]